Pathway: glycerol degradation via glycerol kinase pathway
Organism: Escherichia coli O127:H6 (strain E2348/69 / EPEC)

Class: Polyol metabolism

Sub-pathway: sn-glycerol 3-phosphate from glycerol
Step 1 of 1: Glycerol kinase, gene glpK (E2348C_4230), UniProt B7UNP6, EC 2.7.1.30
  glycerol + ATP = sn-glycerol 3-phosphate + ADP + H(+) [RHEA:21644]
  Regulation: Activity of this regulatory enzyme is affected by several metabolites. Allosterically and non-competitively inhibited by fructose 1,6-bisphosphate (FBP) and unphosphorylated phosphocarrier protein EIIA-Glc (III-Glc), an integral component of the bacterial phosphotransferase (PTS) system.
  Function: Key enzyme in the regulation of glycerol uptake and metabolism. Catalyzes the phosphorylation of glycerol to yield sn-glycerol 3-phosphate.
  Evidence for the pathway: by sequence model

Sub-pathway: glycerone phosphate from sn-glycerol 3-phosphate (anaerobic route)
Step 1 of 1: Anaerobic glycerol-3-phosphate dehydrogenase subunit B, gene glpB (E2348C_2385), UniProt B7UFQ3, EC 1.1.5.3
  a quinone + sn-glycerol 3-phosphate = dihydroxyacetone phosphate + a quinol [RHEA:18977]
  Cofactors: FMN
  Evidence for the pathway: by sequence model
